Methylparaben
Organism: Homo sapiens

Receptors in cell-cell communication lists:
ESR1 (Estrogen receptor): listed by MetaLinksDB; metabolite inhibition; score 700